EC 1.1.1.62: 17beta-estradiol 17-dehydrogenase (BRENDA) (part 8 of 9)
Reaction: 17beta-estradiol + NAD(P)+ = estrone + NAD(P)H + H+

Salah, M.; Abdelsamie, A.S.; Frotscher, M. First dual inhibitors of steroid sulfatase (STS) and 17beta-hydroxysteroid dehydrogenase type 1 (17beta-HSD1) designed multiple ligands as novel potential therapeutics for estrogen-dependent diseases (2017), J. Med. Chem., 60, 4086-4092 .
Organisms: Homo sapiens
Protein: HSD17B1 (P14061)
Inhibitors (-): 2-chloro-4-[5-(2,6-difluoro-3-hydroxybenzoyl)thiophen-2-yl]phenyl sulfamate (dual inhibitor, acts both on steroid sulfatase and hydroxy steroid dehydrogenase 17beta-HSD1, reverses estrogen-induced T-47D cell proliferation)
IC50: 0.0000222 mM for 2-chloro-4-[5-(2,6-difluoro-3-hydroxybenzoyl)thiophen-2-yl]phenyl sulfamate (whole cell assay, pH not specified in the publication, temperature not specified in the publication)
Source tissue: T-47D cell

Wang, P.; Zheng, D.; Peng, W.; Wang, Y.; Wang, X.; Xiong, W.; Liang, R. Characterization of 17beta-hydroxysteroid dehydrogenase and regulators involved in estrogen degradation in Pseudomonas putida SJTE-1 (2019), Appl. Microbiol. Biotechnol., 103, 2413-2425 .
Organisms: Pseudomonas putida, Pseudomonas putida SJTE-1
Natural substrates and products: 17beta-estradiol + NAD+ -> estrone + NADH + H+ [Pseudomonas putida, Pseudomonas putida SJTE-1]
Substrates and products: 17beta-estradiol + NAD+ -> estrone + NADH + H+ (high efficiency, over 98% of 17beta-estradiol was oxidized into estrone in 5 min) [Pseudomonas putida, Pseudomonas putida SJTE-1]
KM: 0.068 mM for 17beta-estradiol (pH and temperature not specified in the publication) [Pseudomonas putida]
Expression: down-regulated (OxyR represses the expression of 17beta-hsd by its specific binding to the conserved motif of GATA-N9-TATC) [Pseudomonas putida]; up-regulated (CrgA activates the expression of 17beta-hsd through its binding to the motif of T-N11-A) [Pseudomonas putida]; up-regulated (induced by 17beta-estradiol) [Pseudomonas putida]
Names used: 17beta-HSD [Pseudomonas putida]; 17beta-hydroxysteroid dehydrogenase [Pseudomonas putida]

Trottier, A.; Maltais, R.; Ayan, D.; Barbeau, X.; Roy, J.; Perreault, M.; Poulin, R.; Laguee, P.; Poirier, D. Insight into the mode of action and selectivity of PBRM, a covalent steroidal inhibitor of 17beta-hydroxysteroid dehydrogenase type 1 (2017), Biochem. Pharmacol., 144, 149-161 .
Organisms: Homo sapiens
Protein: HSD17B1 (P14061)
Substrates and products: estrone + NAD(P)H + H+ -> estradiol + NAD(P)+
Inhibitors (-): 3-[[(16beta,17beta)-3-(2-bromoethyl)-17-hydroxyestra-1,3,5(10)-trien-16-yl]methyl] benzamide (irreversible inhibitor)
Function: physiological function (the enzyme is involved in the biosynthesis of estradiol)
Application: drug development (the enzyme constitutes an interesting therapeutic target for estrogen-dependent diseases)
Names used: 17beta-HSD1; 17beta-hydroxysteroid dehydrogenase type 1

Ferrante, T.; Adinolfi, S.; DArrigo, G.; Poirier, D.; Daga, M.; Lolli, M.L.; Balliano, G.; Spyrakis, F.; Oliaro-Bosso, S. Multiple catalytic activities of human 17beta-hydroxysteroid dehydrogenase type 7 respond differently to inhibitors (2020), Biochimie, 170, 106-117 .
Organisms: Homo sapiens
Protein: HSD17B7 (P56937)
Natural substrates and products: estrone + NADPH + H+ -> 17beta-estradiol + NAD(P)+ (steroid hormone pathway)
Substrates and products: dihydrotestosterone + NADPH + H+ -> 5alpha-androstane-3beta,17beta-diol + NADP+; estrone + NADPH + H+ -> estradiol + NADP+; estrone + NADPH + H+ -> 17beta-estradiol + NAD(P)+; progesterone + NADPH + H+ -> 4-preggnen-3beta-ol-20-one + NADP+
Inhibitors (-): (4aR,6aS,7S)-7-[heptyl(methyl)amino]-1,4a,6a-trimethylhexadecahydro-2H-indeno[5,4-f]quinolin-2-one; (4aR,6aS,7S)-7-[heptyl(methyl)amino]-4a,6a-dimethylhexadecahydro-2H-indeno[5,4-f]quinolin-2-one; 17beta-[(N-decyl)formamido]-4-aza-5alpha-androstan-3-one; 17beta-[(N-decyl)formamido]-4-methyl-4-aza-5alpha-androstan-3-one; 17beta-[(N-heptyl)methylamino]-4-aza-5alpha-androstan-3-one; 17beta-[(N-heptyl)methylamino]-4-methyl-4-aza-5alpha-androstan-3-one; 17beta-[(N-nonyl)formamido]-4-methyl-4-aza-5alpha-androstan-3-one; N-decyl-N-[(4aR,6aS,7S)-1,4a,6a-trimethyl-2-oxohexadecahydro-1H-indeno[5,4-f]quinolin-7-yl]formamide; N-decyl-N-[(4aR,6aS,7S)-4a,6a-dimethyl-2-oxohexadecahydro-1H-indeno[5,4-f]quinolin-7-yl]formamide; N-nonyl-N-[(4aR,6aS,7S)-1,4a,6a-trimethyl-2-oxohexadecahydro-1H-indeno[5,4-f]quinolin-7-yl]formamide
IC50: 0.00041 mM for (4aR,6aS,7S)-7-[heptyl(methyl)amino]-1,4a,6a-trimethylhexadecahydro-2H-indeno[5,4-f]quinolin-2-one (pH and temperature not specified in the publication); 0.00041 mM for 17beta-[(N-heptyl)methylamino]-4-methyl-4-aza-5alpha-androstan-3-one (pH 7.4, 37°C, reduction of estrone); 0.0006 mM for (4aR,6aS,7S)-7-[heptyl(methyl)amino]-1,4a,6a-trimethylhexadecahydro-2H-indeno[5,4-f]quinolin-2-one (pH and temperature not specified in the publication, substrate: progesterone); 0.0006 mM for 17beta-[(N-heptyl)methylamino]-4-methyl-4-aza-5alpha-androstan-3-one (pH 7.4, 37°C, reduction of progesterone); 0.0007 mM for N-nonyl-N-[(4aR,6aS,7S)-1,4a,6a-trimethyl-2-oxohexadecahydro-1H-indeno[5,4-f]quinolin-7-yl]formamide (pH and temperature not specified in the publication); 0.0007 mM for 17beta-[(N-nonyl)formamido]-4-methyl-4-aza-5alpha-androstan-3-one (pH 7.4, 37°C, reduction of estrone); 0.00096 mM for (4aR,6aS,7S)-7-[heptyl(methyl)amino]-4a,6a-dimethylhexadecahydro-2H-indeno[5,4-f]quinolin-2-one (pH and temperature not specified in the publication); 0.00112 mM for N-decyl-N-[(4aR,6aS,7S)-4a,6a-dimethyl-2-oxohexadecahydro-1H-indeno[5,4-f]quinolin-7-yl]formamide (pH and temperature not specified in the publication); 0.00119 mM for 17beta-[(N-heptyl)methylamino]-4-methyl-4-aza-5alpha-androstan-3-one (pH 7.4, 37°C, reduction of dihydrotestosterone); 0.00291 mM for N-decyl-N-[(4aR,6aS,7S)-1,4a,6a-trimethyl-2-oxohexadecahydro-1H-indeno[5,4-f]quinolin-7-yl]formamide (pH and temperature not specified in the publication, substrate: progesterone); 0.00291 mM for 17beta-[(N-decyl)formamido]-4-methyl-4-aza-5alpha-androstan-3-one (pH 7.4, 37°C, reduction of estrone); 0.00316 mM for 17beta-[(N-nonyl)formamido]-4-methyl-4-aza-5alpha-androstan-3-one (pH 7.4, 37°C, reduction of progesterone); 0.00332 mM for N-nonyl-N-[(4aR,6aS,7S)-1,4a,6a-trimethyl-2-oxohexadecahydro-1H-indeno[5,4-f]quinolin-7-yl]formamide (pH and temperature not specified in the publication, substrate: progesterone); 0.00332 mM for 17beta-[(N-nonyl)formamido]-4-methyl-4-aza-5alpha-androstan-3-one (pH 7.4, 37°C, reduction of dihydrotestosterone); 0.00396 mM for N-decyl-N-[(4aR,6aS,7S)-1,4a,6a-trimethyl-2-oxohexadecahydro-1H-indeno[5,4-f]quinolin-7-yl]formamide (pH and temperature not specified in the publication, substrate: progesterone); 0.00396 mM for 17beta-[(N-decyl)formamido]-4-methyl-4-aza-5alpha-androstan-3-one (pH 7.4, 37°C, reduction of dihydrotestosterone); 0.00424 mM for 17beta-[(N-decyl)formamido]-4-methyl-4-aza-5alpha-androstan-3-one (pH 7.4, 37°C, reduction of progesterone); 0.00578 mM for N-decyl-N-[(4aR,6aS,7S)-4a,6a-dimethyl-2-oxohexadecahydro-1H-indeno[5,4-f]quinolin-7-yl]formamide (pH and temperature not specified in the publication, substrate: progesterone); 0.00578 mM for 17beta-[(N-heptyl)methylamino]-4-aza-5alpha-androstan-3-one (pH 7.4, 37°C, reduction of dihydrotestosterone); 0.00601 mM for 17beta-[(N-heptyl)methylamino]-4-aza-5alpha-androstan-3-one (pH 7.4, 37°C, reduction of progesterone)
Function: physiological function (the enzyme is involved in the metabolism of steroid hormones and in the biosynthesis of cholesterol)
Cloning: overexpression in Escherichia coli BL21 (DE3); overexpression in Escherichia coli BL21 (DE3) Codon Plus RP cells
Names used: 17beta-hydroxysteroid dehydrogenase type 7; HSD17B7

Boutin, S.; Roy, J.; Maltais, R.; Alata, W.; Calon, F.; Poirier, D. Identification of steroidal derivatives inhibiting the transformations of allopregnanolone and estradiol by 17beta-hydroxysteroid dehydrogenase type 10 (2018), Bioorg. Med. Chem. Lett., 28, 3554-3559 .
Organisms: Homo sapiens
Protein: HSD17B10 (Q99714)
Substrates and products: 17beta-estradiol + NAD+ -> estrone + NADH + H+; allopregnanolone + NAD+ -> 5alpha-dihydroprogesterone + NADH + H+
Inhibitors (-): ([4-[(3-methoxyphenyl)methyl]piperazin-1-yl]methyl)-17alpha-methylandrostane-3alpha,17beta-diol (0.1 mM, 21.9% inhibition in the reaction with allopregnanolone. 0.3 mM, 22.6% inhibition in the reaction with 17beta-estradiol); ([4-[(3-methoxyphenyl)methyl]piperazin-1-yl]methyl)-17alpha-pregn-20-yne-3alpha,17-diol (0.1 mM, 20.0% inhibition in the reaction with allopregnanolone. 0.3 mM, 44.5% inhibition in the reaction with 17beta-estradiol); 17,17-difluoro-3beta-([4-[(3-methoxyphenyl)methyl]piperazin-1-yl]methyl)androstan-3alpha-ol (0.1 mM, 38.6% inhibition in the reaction with allopregnanolone. 0.3 mM, 13.3% inhibition in the reaction with 17beta-estradiol); 3alpha-hydroxy-3beta-([4-[(3-methoxy-4-methylphenyl)methyl]piperazin-1-yl]methyl)androstan-17-one (0.1 mM, 12.5% inhibition in the reaction with allopregnanolone. 0.3 mM, 31.0% inhibition in the reaction with 17beta-estradiol); 3alpha-hydroxy-3beta-([4-[(3-methoxyphenyl)methyl]piperazin-1-yl]methyl)-16,16-dimethylandrostan-17-one (0.1 mM, 11.1% inhibition in the reaction with allopregnanolone. 0.3 mM, 24.6% inhibition in the reaction with 17beta-estradiol); 3alpha-hydroxy-3beta-([4-[(3-methoxyphenyl)methyl]piperazin-1-yl]methyl)androstan-17-one (0.1 mM, 14.7% inhibition in the reaction with allopregnanolone. 0.3 mM, 30.0% inhibition in the reaction with 17beta-estradiol); 3alpha-hydroxy-3beta-([4-[(quinolin-3-yl)methyl]piperazin-1-yl]methyl)androstan-17-one (0.1 mM, 15.2% inhibition in the reaction with allopregnanolone. 0.3 mM, 36.1% inhibition in the reaction with 17beta-estradiol); 3beta-([4-[(3-methoxyphenyl)methyl]piperazin-1-yl]methyl)androstane-3alpha,17alpha-diol (0.1 mM, 41.7% inhibition in the reaction with allopregnanolone. 0.3 mM, 31.7% inhibition in the reaction with 17beta-estradiol); 3beta-([4-[(3-methoxyphenyl)methyl]piperazin-1-yl]methyl)androstane-3alpha,17beta-diol (0.1 mM, no inhibition in the reaction with allopregnanolone. 0.3 mM, 13.7% inhibition in the reaction with 17beta-estradiol); 3beta-[[4-(3,5-dimethylbenzoyl)piperazin-1-yl]methyl]-3alpha-hydroxyandrostan-17-one (0.1 mM, 1.5% inhibition in the reaction with allopregnanolone); 3beta-[[4-(3-acetylbenzoyl)piperazin-1-yl]methyl]-3alpha-hydroxyandrostan-17-one (0.1 mM, 5.0% inhibition in the reaction with allopregnanolone); 3beta-[[4-(4-benzoylbenzoyl)piperazin-1-yl]methyl]-3alpha-hydroxyandrostan-17-one (0.1 mM, 8.0% inhibition in the reaction with allopregnanolone. 0.3 mM, 58.8% inhibition in the reaction with 17beta-estradiol); 3beta-[[4-([1,1'-biphenyl]-4-carbonyl)piperazin-1-yl]methyl]-3?-hydroxyandrostan-17-one (0.1 mM, 19.3% inhibition in the reaction with allopregnanolone. 0.3 mM, 29.4% inhibition in the reaction with 17beta-estradiol); 4-(dimethylsulfamoyl)-N-(4-[[3alpha-hydroxy-17-oxoandrostan-beta?-yl]methyl]piperazin-1-yl)benzene-1-carbothioamide (0.1 mM, 13.3% inhibition in the reaction with allopregnanolone. 0.3 mM, 0.3% inhibition in the reaction with 17beta-estradiol); N-(4-[[3alpha-hydroxy-17-oxoandrostan-3beta-yl]methyl]piperazin-1-yl)[3-(trifluoromethyl)phenyl]ethanethioamide (0.1 mM, 34.2% inhibition in the reaction with allopregnanolone. 0.3 mM, 8.5% inhibition in the reaction with 17beta-estradiol); N-ethyl-4-[[3alpha-hydroxy-17-oxoandrostan-3beta-yl]methyl]-N-methylpiperazine-1-sulfonamide (0.1 mM, no inhibition in the reaction with allopregnanolone. 0.3 mM, 10.2% inhibition in the reaction with 17beta-estradiol)
KM: 0.015 mM for allopregnanolone (pH and temperature not specified in the publication); 0.043 mM for 17beta-estradiol (pH and temperature not specified in the publication)
kcat: 0.011 s-1 for 17beta-estradiol (pH and temperature not specified in the publication); 0.1 s-1 for allopregnanolone (pH and temperature not specified in the publication)
Function: physiological function (by its oxidative activity, the enzyme can decrease the concentration of two important neurosteroids, allopregnanolone (ALLOP) and 17beta-estradiol, respectively preventing their neurogenesis and neuroprotective effects)
Localisation: mitochondrion
Names used: 17beta-HSD10; 17beta-hydroxysteroid dehydrogenase type 10

Ye, X.; Wang, H.; Kan, J.; Li, J.; Huang, T.; Xiong, G.; Hu, Z. A novel 17beta-hydroxysteroid dehydrogenase in Rhodococcus sp. P14 for transforming 17beta-estradiol to estrone (2017), Chem. Biol. Interact., 276, 105-112 .
Organisms: Rhodococcus sp. P14
Protein: A0A1Z3FWF0
Substrates and products: 17beta-estradiol + NAD+ -> estrone + NADH + H+
KM: 0.0189 mM for 17beta-estradiol (pH 7.0, 25°C)
kcat: 9.38 s-1 for 17beta-estradiol (pH 7.0, 25°C)
kcat/KM: 496 mM-1 s-1 for 17beta-estradiol (pH 7.0, 25°C)
Expression: up-regulated (induced by estradiol)
Cloning: expression in Escherichia coli strain BL21
Names used: 17beta-HSD; 17beta-hydroxysteroid dehydrogenase

Boutin, S.; Maltais, R.; Roy, J.; Poirier, D. Synthesis of 17beta-hydroxysteroid dehydrogenase type 10 steroidal inhibitors selectivity, metabolic stability and enhanced potency (2021), Eur. J. Med. Chem., 209, 112909 .
Organisms: Homo sapiens
Substrates and products: 17beta-estradiol + NAD+ -> estrone + NADH + H+
Inhibitors (-): 3alpha-hydroxy-3beta-([4-[(2-methoxy-4-methylphenyl)methyl]piperazin-1-yl]methyl)-androstan-17-one; 3alpha-hydroxy-3beta-([4-[(3-methoxy-4-methylphenyl)methyl]piperazin-1-yl]methyl)-androstan-17-one; 3alpha-hydroxy-3beta-([4-[(3-methoxyphenyl)methyl]piperazin-1-yl]methyl)-androstan-17-one; 3alpha-hydroxy-3beta-([4-[(quinolin-3-yl)methyl]piperazin-1-yl]methyl)-androstan-17-one; 3alpha-hydroxy-3beta-[(4-[[3-methoxy-4-(trifluoromethyl)phenyl]methyl]piperazin-1-yl)methyl]-androstan-17-one; 3beta-[(4-[[3-methoxy-4-(trifluoromethyl)phenyl]methyl]piperazin-1-yl)methyl]-17alpha-pregn-20-yne-3alpha,17-diol (metabolic stability and selectivity of inhibition for 17beta-HSD10 over 17beta-HSD3); 3beta-[(4-[[3-methoxy-4-(trifluoromethyl)phenyl]methyl]piperazin-1-yl)methyl]-androstane-3alpha,17alpha-diol (metabolic stability and selectivity of inhibition for 17beta-HSD10 over 17beta-HSD3); 3beta-[[4-(3,5-dimethylbenzoyl)piperazin-1-yl]methyl]-3alpha-hydroxyandrostan-17-one; 3beta-[[4-(3-acetylbenzoyl)piperazin-1-yl]methyl]-3alpha-hydroxyandrostan-17-one; 3beta-[[4-([1,1'-biphenyl]-4-carbonyl)piperazin-1-yl]methyl]-3alpha-hydroxyandrostan-17-one; 4-(4-[[3alpha-hydroxy-17-oxoandrostan-3beta-yl]methyl]piperazine-1-carbonyl)benzonitrile; 4-[[3alpha-hydroxy-17-oxoandrostan-3beta-yl]methyl]-N-[[3-(trifluoromethyl)phenyl]methyl]piperazine-1-carbothioamide; N-ethyl-4-[[3alpha-hydroxy-17-oxoandrostan-3beta-yl]methyl]-N-methylpiperazine-1-sulfonamide; N-[4-(dimethylsulfamoyl)phenyl]-4-[[3alpha-hydroxy-17-oxoandrostan-3beta-yl]methyl]piperazine-1-carbothioamide; [[4-(4-benzoylbenzoyl)piperazin-1-yl]methyl]-3alpha-hydroxyandrostan-17-one
IC50: 0.00014 mM for 3alpha-hydroxy-3beta-[(4-[[3-methoxy-4-(trifluoromethyl)phenyl]methyl]piperazin-1-yl)methyl]-androstan-17-one (pH and temperature not specified in the publication, transformation of E2 to E1 by HEK-293[17beta-HSD10] cells); 0.00042 mM for 3alpha-hydroxy-3beta-([4-[(3-methoxy-4-methylphenyl)methyl]piperazin-1-yl]methyl)-androstan-17-one (pH and temperature not specified in the publication, transformation of E2 to E1 by HEK-293[17beta-HSD10] cells); 0.00095 mM for 3beta-[(4-[[3-methoxy-4-(trifluoromethyl)phenyl]methyl]piperazin-1-yl)methyl]-androstane-3alpha,17alpha-diol (pH and temperature not specified in the publication, transformation of E2 to E1 by HEK-293[17beta-HSD10] cells); 0.00097 mM for 3alpha-hydroxy-3beta-([4-[(quinolin-3-yl)methyl]piperazin-1-yl]methyl)-androstan-17-one (pH and temperature not specified in the publication, transformation of E2 to E1 by HEK-293[17beta-HSD10] cells); 0.00107 mM for N-[4-(dimethylsulfamoyl)phenyl]-4-[[3alpha-hydroxy-17-oxoandrostan-3beta-yl]methyl]piperazine-1-carbothioamide (pH and temperature not specified in the publication, transformation of E2 to E1 by HEK-293[17beta-HSD10] cells); 0.00126 mM for 3beta-[(4-[[3-methoxy-4-(trifluoromethyl)phenyl]methyl]piperazin-1-yl)methyl]-17alpha-pregn-20-yne-3alpha,17-diol (pH and temperature not specified in the publication, transformation of E2 to E1 by HEK-293[17beta-HSD10] cells); 0.0014 mM for 4-[[3alpha-hydroxy-17-oxoandrostan-3beta-yl]methyl]-N-[[3-(trifluoromethyl)phenyl]methyl]piperazine-1-carbothioamide (pH and temperature not specified in the publication, transformation of E2 to E1 by HEK-293[17beta-HSD10] cells); 0.0016 mM for N-ethyl-4-[[3alpha-hydroxy-17-oxoandrostan-3beta-yl]methyl]-N-methylpiperazine-1-sulfonamide (pH and temperature not specified in the publication, transformation of E2 to E1 by HEK-293[17beta-HSD10] cells); 0.0017 mM for 4-(4-[[3alpha-hydroxy-17-oxoandrostan-3beta-yl]methyl]piperazine-1-carbonyl)benzonitrile (pH and temperature not specified in the publication, transformation of E2 to E1 by HEK-293[17beta-HSD10] cells); 0.00205 mM for 3beta-[[4-(3,5-dimethylbenzoyl)piperazin-1-yl]methyl]-3alpha-hydroxyandrostan-17-one (pH and temperature not specified in the publication, transformation of E2 to E1 by HEK-293[17beta-HSD10] cells); 0.0023 mM for 3beta-[[4-(3-acetylbenzoyl)piperazin-1-yl]methyl]-3alpha-hydroxyandrostan-17-one (pH and temperature not specified in the publication, transformation of E2 to E1 by HEK-293[17beta-HSD10] cells); 0.0026 mM for 3alpha-hydroxy-3beta-([4-[(3-methoxyphenyl)methyl]piperazin-1-yl]methyl)-androstan-17-one (pH and temperature not specified in the publication, transformation of E2 to E1 by HEK-293[17beta-HSD10] cells); 0.0026 mM for 3beta-[[4-([1,1'-biphenyl]-4-carbonyl)piperazin-1-yl]methyl]-3alpha-hydroxyandrostan-17-one (pH and temperature not specified in the publication, transformation of E2 to E1 by HEK-293[17beta-HSD10] cells); 0.00285 mM for [[4-(4-benzoylbenzoyl)piperazin-1-yl]methyl]-3alpha-hydroxyandrostan-17-one (pH and temperature not specified in the publication, transformation of E2 to E1 by HEK-293[17beta-HSD10] cells); 0.0031 mM for 3alpha-hydroxy-3beta-([4-[(2-methoxy-4-methylphenyl)methyl]piperazin-1-yl]methyl)-androstan-17-one (pH and temperature not specified in the publication, transformation of E2 to E1 by HEK-293[17beta-HSD10] cells)
Function: drug target (possible role in Alzheimer's disease, inhibition appears to be a therapeutic strategy); metabolism (the enzyme can oxidize estradiol into estrone, thus reducing concentration of this neuroprotective steroid)
Localisation: mitochondrion
Source tissue: liver
Cloning: HEK-293 cells stably transfected with 17beta-HSD10
Names used: 17beta-HSD10; 17beta-hydroxysteroid dehydrogenase type 10

Li, T.; Stephen, P.; Zhu, D.W.; Shi, R.; Lin, S.X. Crystal structures of human 17beta-hydroxysteroid dehydrogenase type 1 complexed with estrone and NADP+ reveal the mechanism of substrate inhibition (2019), FEBS J., 286, 2155-2166 .
Organisms: Homo sapiens
Protein: HSD17B1 (P14061)
Inhibitors (-): estrone (substrate inhibition)
Function: metabolism (the enzyme catalyses the last step in estrogen activation); physiological function (the enzyme is involved in estrogen-dependent diseases)
Source tissue: ovary (the enzyme is primarily expressed in the placenta and ovarian granulose cells); placenta (the enzyme is primarily expressed in the placenta and ovarian granulose cells)
Crystal structure: hanging-drop vapour diffusion method at 27°C, binary and ternary crystal structures of the enzyme complexed with estrone and NADP+, crystals in this study belonged to the space group P212121 and contain a dimer per asymmetric unit; hanging-drop vapour diffusion method at 27°C, crystallization of the enzyme in complex with estrone and NADP+. His221 is the key residue responsible for the reorganization and stabilization of the reversely bound estrone, leading to the formation of a dead end complex, which exists widely in NADP(H)-preferred enzymes for the regulation of their enzymatic activity
Cloning: expression in Sf9 insect cells
Names used: 17beta-HSD1; 17beta-hydroxysteroid dehydrogenase type 1

Xiong, W.; Yin, C.; Wang, Y.; Lin, S.; Deng, Z.; Liang, R. Characterization of an efficient estrogen-degrading bacterium Stenotrophomonas maltophilia SJTH1 in saline-, alkaline-, heavy metal-contained environments or solid soil and identification of four 17beta-estradiol-oxidizing dehydrogenases (2020), J. Hazard. Mater., 385, 121616 .
Organisms: Stenotrophomonas maltophilia
Protein: SJTH1
Substrates and products: 17beta-estradiol + NAD+ -> estrone + NADH + H+; 17beta-estradiol + NAD+ -> SJTH1 estrone + NADH + H+
Expression: induced by 17beta-estradiol (up-regulated)
Names used: C6Y55_RS00895; C6Y55_RS01070; C6Y55_RS01190; C6Y55_RS15130

Cassetta, A.; Stojan, J.; Krastanova, I.; Kristan, K.; Brunskole Svegelj, M.; Lamba, D.; Lanisnik Rizner, T. Structural basis for inhibition of 17beta-hydroxysteroid dehydrogenases by phytoestrogens The case of fungal 17beta-HSDcl (2017), J. Steroid Biochem. Mol. Biol., 171, 80-93 .
Organisms: Curvularia lunata
Protein: 17HSDcl (O93874)
Substrates and products: 4-oestrene-17beta-ol-3-one + NADP+ -> 4-oestrene-3,17-dione + NADPH + H+
Inhibitors (-): 3,7-dihydroxyflavone; 3-hydroxyflavone; Biochanin A; fisetin; genistein; isoflavones; kaempferol; luteolin; naringenin; quercetin
Cloning: expressed as a glutathione S-transferase fusion protein in Escherichia coli BL21 cells
Names used: 17beta-HSDcl

Theriault, J.F.; Lin, S.X. The dual sex hormone specificity for human reductive 17beta-hydroxysteroid dehydrogenase type 7 Synergistic function in estrogen and androgen control (2019), J. Steroid Biochem. Mol. Biol., 186, 61-65 .
Organisms: Homo sapiens
Protein: HSD17B7 (P56937)
Substrates and products: 5alpha-dihydrotestosterone + NADPH + H+ -> ? + NADP+ (kinetics demonstrates positive cooperativity); dihydrotestosterone + NADPH + H+ -> 5alpha-androstane-3beta,17beta-diol + NADP+ (the enzyme show positive cooperativity); estrone + NADPH + H+ -> estradiol + NADP+ (kinetics demonstrates positive cooperativity); estrone + NADPH + H+ -> 17beta-estradiol + NADP+ (the enzyme show positive cooperativity)
Cofactors: NADPH
kcat: 0.0063 s-1 for estrone (pH 7.5, 37°C); 0.0153 s-1 for 5alpha-dihydrotestosterone (pH 7.5, 37°C)
Function: drug target (inhibition of 17beta-HSD7 constitutes the basis of breast cancer cell proliferation); metabolism (synergistic function in estrogen and androgen control)
Source tissue: breast cancer cell; breast cancer cell (the inhibition of the enzyme (17beta-HSD7) constitutes the basis of breast cancer cell proliferation)
Cloning: expression in Escherichia coli; expression in Escherichia coli BL21 DE3
Names used: 17beta-HSD7; 17beta-hydroxysteroid dehydrogenase type 7; 7beta-HSD7; reductive 17beta-hydroxysteroid dehydrogenase type 7

Aka, J.; Calvo, E.; Lin, S. Estradiol-independent modulation of breast cancer transcript profile by 17beta-hydroxysteroid dehydrogenase type 1 (2017), Mol. Cell. Endocrinol., 439, 175-186 .
Organisms: Homo sapiens
Protein: HSD17B1 (P14061)
Function: malfunction knockdown of 17beta-HSD1 gene, HSD17B1, modulates the transcript profile of the hormone-dependent breast cancer cell line T47D, T47D, with 105 genes regulated 1.5 fold or higher in estradiol-independent manner; malfunction knockdown of 17beta-HSD1 gene, HSD17B1, modulates the transcript profile of the hormone-dependent breast cancer cell line T47D, with 105 genes regulated 1.5fold or higher in estradiol-independent manner. Genes that are primarily involved in the cell cycle progression, such as the cyclin A2 gene, CCNA2, are generally down-regulated whereas genes involved in apoptosis and cell death, including the pro-apoptotic gene XAF1, IFIH1 and FGF12, are upregulated by 17beta-HSD1 knockdown; physiological function 17beta-HSD1 may be involved in oncogenesis by favoring antiapoptosis pathway in breast cancer cells; physiological function the enzyme 17beta-HSD1 may be involved in oncogenesis by favoring antiapoptosis pathway in breast cancer cells and correborates with its previously shown role in increasing breast cancer cell proliferation. The gene regulation occurring in steroid-deprived conditions shows that 17beta-HSD1 can modulate endogenous gene expression in steroid-independent manners; physiological function the enzyme increases breast cancer cell proliferation via a dual effect on 17-beta-estradiol and 5alpha-dihydrotestosterone levels and impacts gene expression and protein profile of breast cancer cells cultured in 17-beta-estradiol-contained medium
Source tissue: breast cancer cell
Names used: 17beta-HSD1; 17beta-hydroxysteroid dehydrogenase type 1

Salah, M.; Abdelsamie, A.S.; Frotscher, M. Inhibitors of 17?-hydroxysteroid dehydrogenase type 1, 2 and 14 Structures, biological activities and future challenges (2019), Mol. Cell. Endocrinol., 489, 66-81 .
Organisms: Homo sapiens
Protein: HSD17B1 (P14061), HSD17B2 (P37059)
Natural substrates and products: estrogenic estrone + NAD(P)H + H+ -> 17beta-estradiol + NAD(P)+ (the product 17beta-estradiol plays a central role in the etiology of estrogen dependent diseases)
Substrates and products: 17beta-estradiol + NAD(P)+ -> estrone + NAD(P)H + H+; estrone + NAD(P)H + H+ -> 17beta-estradiol + NAD(P)+
Inhibitors (-): 17beta-HSD1 and 17beta-HSD2 inhibitor structures and their biological activities are reviewed; 17beta-HSD1 and 17beta-HSD2 inhibitor structures and their biological activities are reviewed. Dual 17beta-HSD1/STS inhibitors and inhibitors are covered
Names used: 17beta-HSD1; 17beta-HSD2; 17beta-hydroxysteroid dehydrogenase type 1; 17beta-hydroxysteroid dehydrogenase type 2

Penning, T.M. AKR1C3 (type 5 17beta-hydroxysteroid dehydrogenase/prostaglandin F synthase) Roles in malignancy and endocrine disorders (2019), Mol. Cell. Endocrinol., 489, 82-91 .
Organisms: Homo sapiens
Protein: AKR1C3 (P42330)
Function: metabolism (by acting as a 17-ketosteroid reductase, AKR1C3 produces potent androgens in peripheral tissues which activate the androgen receptor or act as substrates for aromatase. AKR1C3 is implicated in the production of androgens in castration-resistant prostate cancer and polycystic ovarian syndrome and is implicated in the production of aromatase substrates in breast cancer)
Names used: 17beta-HSD; AKR1C3; type 5 17beta-hydroxysteroid dehydrogenase/prostaglandin F synthase

Hilborn, E.; Stal, O.; Jansson, A. Estrogen and androgen-converting enzymes 17beta-hydroxysteroid dehydrogenase and their involvement in cancer with a special focus on 17beta-hydroxysteroid dehydrogenase type 1, 2, and breast cancer (2017), Oncotarget, 8, 30552-30562 .
Organisms: Homo sapiens
Protein: HSD17B1 (P14061), HSD17B2 (P37059)
Natural substrates and products: 17beta-estradiol + NADP+ -> estrone + NADPH + H+; estrone + NADPH + H+ -> 17beta-estradiol + NADP+ (most active enzyme in regards to 17beta-estradiol production); testosterone + NAD+ -> androst-4-ene-3,17-dione + NADH + H+
Substrates and products: 17beta-estradiol + NAD(P)+ -> estrone + NAD(P)H + H+; androstendiol + NAD(P)+ -> dehydroepiandrosterone + NAD(P)H + H+; dehydroepiandrosterone + NAD(P)H + H+ -> androstendiol + NAD(P)+; dehydroepiandrosterone + NADPH + H+ -> androstenediol + NADP+; estrone + NAD(P)H + H+ -> 17beta-estradiol + NAD(P)+; estrone + NADPH + H+ -> 17beta-estradiol + NADP+; testosterone + NAD(P)+ -> androstenedione + NAD(P)H + H+
Inhibitors (-): the status of inhibitors against 17beta-hydroxysteroid dehydrogenases 1 is reviewed
Function: drug target (inhibition of 17beta-hydroxysteroid dehydrogenases 1 is proposed to be a prime candidate for inhibition in patients who develop aromatase inhibitor resistance or in combination with aromatase inhibitors as a first line treatment); drug target (inhibition of 17beta-hydroxysteroid dehydrogenases 1 may be a prime candidate for inhibition in patients with breast cancer who develop aromatase inhibitor resistance or in combination with aromatase inhibitors as a first line treatment); drug target (the ratio of HSD17B1 to HSD17B2 is a good indicator of tamoxifen treatment benefit, as post-menopausal patients with tumors expressing a high HSD17B1/HSD17B2 protein ratio have less benefit from tamoxifen treatment); physiological function (the expression of 17beta-hydroxysteroid dehydrogenase 1 and 2 alone and in combination predicts outcome of patients with breast cancer)
Expression: down-regulated (HSD17B2 expression is reduced in breast cancer compared with benign tumors); up-regulated (expression of HSD17B2 is increased in ERalpha-negative breast cancer); up-regulated (HSD17B1 expression is increased in breast cancer compared with unchanged tissue); up-regulated (HSD17B2 expression is significantly higher in invasive lobular carcinoma (ILC) than in invasive ductal carcinoma); up-regulated (in non-small cell lung cancer (NSCLC) the expression of HSD17B1 is increased as compared with healthy tissue)
Localisation: cytoplasm
Source tissue: breast epithelial cell; breast epithelium (low level); colon (HSD17B2 is normally expressed in the epithelial cells of the colon lumen, and to a lesser extent in the crypt epithelium small intestine endometrium); kidney; liver; lobular carcinoma cell (HSD17B2 expression is significantly higher in invasive lobular carcinoma (ILC) than in invasive ductal carcinoma); lung; mammary ductal carcinoma cell (HSD17B2 expression is significantly higher in invasive lobular carcinoma (ILC) than in invasive ductal carcinoma); ovary; pancreas; placenta; prostate gland
Molecular weight: 34950 Da (calculated from sequence)
Application: diagnostics (a high HSD17B1 to HSD17B2 ratio, as well as high HSD17B1 on its own is associated with worse prognosis and increased risk of recurrence in patients with ERalpha-positive tumors. An increased copy number of the HSD17B1 gene is correlated with decreased breast cancer survival); diagnostics (the expression of 17beta-hydroxysteroid dehydrogenases 1 and 2 alone and in combination predicts outcome of patients with breast cancer)
Names used: 17beta-HSD1; 17beta-HSD2; 17beta-hydroxysteroid dehydrogenase 1; 17beta-hydroxysteroid dehydrogenase type 1; 17beta-hydroxysteroid dehydrogenase type 2; HSD17B1; HSD17B2

Hilborn, E.; Stal, O.; Alexeyenko, A.; Jansson, A. The regulation of hydroxysteroid 17beta-dehydrogenase type 1 and 2 gene expression in breast cancer cell lines by estradiol, dihydrotestosterone, microRNAs, and genes related to breast cancer (2017), Oncotarget, 8, 62183-62194 .
Organisms: Homo sapiens
Protein: HSD17B2 (P37059)
Function: metabolism HSD17B2 is controlled by estradiol, dihydrotestosterone, and miRNAs, as well as modulated by several breast cancer related genes
Expression: miRNA-204-5p, 498, 205-3p and 579-3p reduce HSD17B2 expression (down-regulated); dihydrotestosterone treatment increases HSD17B2 expression, with limited effect on HSD17B1 expression (up-regulated); downregulation of CX3CL1, EPHB6, and TP63 increases HSD17B1 and HSD17B2 expression (up-regulated); GREB1 downregulation promotes HSD17B2 expression (up-regulated)
Source tissue: breast cancer cell line
Names used: HSD17B2

Wojciechowicz, B.; Kotwica, G.; Zglejc, K.; Waszkiewicz, E.; Franczak, A. Expression of 17?-hydroxysteroid dehydrogenase and the effects of LH, FSH and prolactin on oestrone and 17beta-oestradiol secretion in the endometrium of pigs during early pregnancy and the oestrous cycle (2017), Reprod. Fertil. Dev., 29, 975-984 .
Organisms: Sus scrofa
Protein: HSD17B1 (B2X0A4)
Expression: down-regulated (endometrial 17beta-hydroxysteroid dehydrogenase activity is decreased on days 15-16 in pregnant and cyclic pigs compared with the preceding days)
Source tissue: uterine endometrium (endometrial 17beta-hydroxysteroid dehydrogenase activity is decreased on days 15-16 in pregnant and cyclic pigs compared with the preceding days)
Names used: 17beta-hydroxysteroid dehydrogenase